SEC4 (SGD:S000001889)
Organism: Saccharomyces cerevisiae S288C
Type: Gene Ontology causal activity model

Annotated activities:
- SEC4 has GTP binding [PMID 2111819]
- SEC4 has GTPase activity [PMID 2111819]
- SEC4 acts in exocytosis [PMID 15772160]
- SEC4 acts in autophagy [PMID 20444978]
- SEC4 acts in Golgi to plasma membrane transport [PMID 9017592]
- SEC4 acts causally upstream of or within establishment of protein localization (ends in secretory vesicle; primary input AVL9) [PMID 42714338]
- SEC4 acts in membrane addition at site of cytokinesis [PMID 12456647]
- SEC4 acts in vesicle fusion [PMID 9017592]
- SEC4 acts in ascospore-type prospore assembly [PMID 9425151]
Other statements:
- SEC4 (located in cellular bud neck) [PMID 26928762]
- SEC4 (located in endoplasmic reticulum) [PMID 26928762]
- SEC4 (located in incipient cellular bud site) [PMID 9128251]
- SEC4 (located in mating projection tip) [PMID 22832273]
- SEC4 (located in mitochondrial outer membrane) [PMID 16407407]
- SEC4 (located in mitochondrion) [PMID 14576278]
- SEC4 (located in mitochondrion) [PMID 16823961]
- SEC4 (located in mitochondrion) [PMID 24769239]
- SEC4 (located in plasma membrane) [PMID 16622836]
- SEC4 (located in transport vesicle) [PMID 23079598]
- SEC4 (located in vesicle) [PMID 12456647]